Kyoto Encyclopaedia of Genes and Genomes (KEGG) annotated the Toll-Like Receptor Signalling Pathway as significantly enriched in the RNA-seq dataset for HC
Integrated analysis of the local and systemic changes preceding the development of post-partum cytological endometritis. Cathriona Foley, et al. BMC Genomics. 2015;16:811. PMC4617749, F4

The Kyoto Encyclopaedia of Genes and Genomes (KEGG) annotated the Toll-Like Receptor Signalling Pathway as significantly enriched in the RNA-seq dataset for HC. Green boxes highlight the genes within the pathway that are significantly elevated in expression 7 DPP. For other significantly enriched pathways see Figure S1 (NFkB Signalling Pathway) and Figure S2 (Cytokine-cytokine receptor interaction). For full list of differentially expressed pathways see also Additional file : Table S3

Candidate Homo sapiens genes, from OCR of the figure and alias matching: RAC1, MYD88, TIRAP, IL1B, FADD, LBP, CD14, TAB1, IRAK4, IRAK1, TAB2, TRAF6, TLR4, TLR5, CD40, CD80, CD86, IRF5, TLR8, TLR7, IRF7, CTSK, TLR9, IRF3, TRAF3, TLR3, STAT1
